dapk3 (ZFIN:ZDB-GENE-030131-3026)
Organism: Danio rerio
Type: Gene Ontology causal activity model

Annotated activities:
- dapk3 has protein kinase activity [direct assay: PMID 24983477]
Other statements:
- dapk3 (located in cytoplasm) [direct assay: PMID 17953487]
- dapk3 (located in nucleus) [direct assay: PMID 17953487]